Drug: Ethosuximide (JP18/USP/INN)
KEGG drug D00539
Also called: Zarontin (TN)

[Properties]
- Formula: C7H11NO2
- Exact mass: 141.0790
- Mol weight: 141.17

[Efficacy]
- Antiepileptic

[Targets]
- CACNA1-T

[Pathways of the targets]
- MAPK signaling pathway (hsa04010)
- Calcium signaling pathway (hsa04020)

[Metabolism]
- Enzyme: CYP3A4

[Class]
- Cardiovascular agent
- DG01575  Calcium channel blocker
- DG01573  Calcium channel T type blocker
- Neuropsychiatric agent
- DG03199  Antiepileptic agent
- DG02033  Succinimide antiepileptic
- Metabolizing enzyme substrate
- DG01633  CYP3A/CYP3A4 substrate
- DG02913  CYP3A4 substrate

[Classification]
- Anatomical Therapeutic Chemical (ATC) classification > N NERVOUS SYSTEM > N03 ANTIEPILEPTICS > N03A ANTIEPILEPTICS > N03AD Succinimide derivatives > N03AD01 Ethosuximide
- USP drug classification > Anticonvulsants > Calcium Channel Modifying Agents > Ethosuximide
- Therapeutic category of drugs in Japan > 1  Agents affecting nervous system and sensory organs > 11  Agents affecting central nervous system > 113  Antiepileptics > 1139  Others
- Drug groups > Cardiovascular agent > DG01575  Calcium channel blocker > DG01573  Calcium channel T type blocker
- Drug groups > Neuropsychiatric agent > DG03199  Antiepileptic agent > DG02033  Succinimide antiepileptic
- Drug groups > Metabolizing enzyme substrate > DG01633  CYP3A/CYP3A4 substrate > DG02913  CYP3A4 substrate
- Drug classes > Neuropsychiatric agent > DG03199  Antiepileptic agent
- Target-based classification of drugs > Ion channels > Voltage-gated ion channels > Calcium channels > CACNA1-T
- Drugs listed in the Japanese Pharmacopoeia > Chemicals
- Drug metabolizing enzymes and transporters [br08309.html] > Drug metabolizing enzymes

[Comment]
- Succinimide derivative
- Same as: C07505
- Therapeutic category: 1139
- ATC code: N03AD01
- Product: D00539<JP/US>

[Cross-references]
- CAS: 77-67-8
- PubChem: 7847605
- ChEBI: 4887
- LigandBox: D00539
- NIKKAJI: J1.477J
